Relations of Homo sapiens RFLNB in Comparative Toxicogenomics Database, through Pathway Commons
This database curates links between chemicals and genes. Its gene-to-gene pairs are inferred by rule, often only because both genes are linked to the same chemical, so the cited papers may not show a direct effect.

RFLNB has its expression controlled by NOG [PMID 27188386]; TGFB1 [PMID 30165855]; TP53 [PMID 19946333].
RFLNB is affected by 17beta-estradiol [PMID 20660070, 30165855]; 2-methylcholine [PMID 21179406]; 4-\{[(5,5,8,8-tetramethyl-5,6,7,8-tetrahydronaphthalen-2-yl)carbonyl]amino\}benzoic acid [PMID 16982809]; FR900359 [PMID 37730182]; N(alpha)-methyl-L-tryptophan [PMID 31054353]; Rosiglitazone [PMID 16982809]; acrylamide [PMID 32763439]; all-trans-retinoic acid [PMID 23724009]; benzo[a]pyrene [PMID 27901495]; bisphenol A [PMID 32981897]; caffeine [PMID 35688186]; calcitriol [PMID 21592394]; cisplatin [PMID 22023808, 27392435]; cyclosporin A [PMID 25562108, 27989131]; dexamethasone [PMID 22733784, 25047013]; dorsomorphin [PMID 27188386]; doxorubicin [PMID 29803840]; ethanol [PMID 28986285]; lead(0) [PMID 28903495]; mercury dibromide [PMID 26272509, 27188386]; methylarsonous acid [PMID 24625837]; nickel atom [PMID 24768652, 25583101]; p-chloromercuribenzoic acid [PMID 26272509, 27188386]; phenylmercury acetate [PMID 26272509, 27188386]; progesterone [PMID 20660070].
RFLNB is affected by rotenone [PMID 29955902]; sodium arsenite [PMID 34032870]; sulforaphane [PMID 31838189]; testosterone [PMID 21592394]; trichostatin A [PMID 24935251]; valproic acid [PMID 23179753, 24383497, 24896083, 25979313, 26272509, 27188386 and 2 more].